Tfcp2 (transcription factor CP2)
Mus musculus, TRRUST v2

Content: regulatory links found by sentence-based text mining and checked by hand

Targets, direction not stated (1):
- Tyms (thymidylate synthase): PMID 19237534
